MNXR195911: reaction in the MetaNetX namespace

Reaction: 10beta,14beta-dihydroxytaxa-4(20),11-dien-5alpha-yl acetate (MNXM1369795) = 10-deacetyl-2-debenzoylbaccatin III (MNXM1976)
Not balanced or not checked.
Compounds:
- 10beta,14beta-dihydroxytaxa-4(20),11-dien-5alpha-yl acetate (MNXM1369795; chebi:63663), C22H34O4, charge 0, SMILES C=C1[C@@H](OC(C)=O)CC[C@@]2(C)C[C@H](O)C3=C(C)C[C@H](O)[C@@H](C[C@H]12)C3(C)C
- 10-deacetyl-2-debenzoylbaccatin III (MNXM1976; chebi:32897), C22H32O9, charge 0, SMILES CC(=O)O[C@@]12CO[C@@H]1C[C@H](O)[C@@]1(C)C(=O)[C@H](O)C3=C(C)[C@@H](O)C[C@@](O)([C@@H](O)[C@H]21)C3(C)C

The same reaction in each source database:
- KEGG R06319: 10beta,14beta-Dihydroxytaxa-4(20),11-dien-5alpha-yl acetate <=> 10-Deacetyl-2-debenzoylbaccatin III
- ModelSEED rxn39687: 10beta,14beta-dihydroxytaxa-4(20),11-dien-5alpha-yl acetate = 10-Deacetyl-2-debenzoylbaccatin III
